protein N6,N6,N6-trimethyl-L-lysine,2-oxoglutarate:oxygen oxidoreductase
KEGG reaction R12459

## Equation
Protein N6,N6,N6-trimethyl-L-lysine + 2 2-Oxoglutarate + 2 Oxygen <=> Protein N6-methyl-L-lysine + 2 Succinate + 2 Formaldehyde + 2 CO2

## Compounds
  Oxygen (C00007, O2)
  CO2 (C00011, CO2)
  2-Oxoglutarate (C00026, C5H6O5)
  Succinate (C00042, C4H6O4)
  Formaldehyde (C00067, CH2O)
  Protein N6-methyl-L-lysine (C05544, C8H15N3O2R2)
  Protein N6,N6,N6-trimethyl-L-lysine (C05546, C10H20N3O2R2)

## Substrate-product pairs
  Protein N6-methyl-L-lysine / Protein N6,N6,N6-trimethyl-L-lysine (RC03040)

## Enzymes
  [histone H3]-trimethyl-L-lysine9 demethylase (EC 1.14.11.66)
  [histone H3]-trimethyl-L-lysine27 demethylase (EC 1.14.11.68)
  [histone H3]-trimethyl-L-lysine36 demethylase (EC 1.14.11.69)

## Comment
  two-step reaction (see R12460+R09510)
